Loss of alveolar capillary membrane integrity leads to Inhibition of lung surfactant function
Key event relationship 2368, AOP-Wiki
Upstream event: Loss of alveolar capillary membrane integrity
Downstream event: Inhibition of lung surfactant function

Part of:
- Lung surfactant function inhibition leading to decreased lung function (AOP 302)